Organisms with evidence: not recorded in this copy
Source: MetaCyc
The source copy stores no step order; order and directions below are inferred from shared metabolites.

Reaction steps:
1. AMP + ADP-L-glycero-β-D-manno-heptose => SEP-540 + ADP + H+ (EC 2.4.99.-)
   enzyme: adenylate L-glycero-beta-D-manno-heptosyltransferase, gene not recorded
2. SEP-540 + H2O => SEP-328 + D-ribose 5-phosphate (EC 3.2.1.-)
   enzyme: 6-N-(L-glycero-beta-D-manno-heptosyl)-adenosine 5'-phosphoate ribose-5-phosphate-hydrolase, gene not recorded
3. SEP-328 + NADP+ => 6-N-(4'-dehydro-L-glycero-beta-D-manno-heptosyl)-adenine + NADPH + H+ (EC 1.1.1.-)
   enzyme: 6-N-(L-glycero-beta-D-manno-heptosyl)-adenine 4'-dehydrogenase, gene not recorded
4. 6-N-(4'-dehydro-L-glycero-beta-D-manno-heptosyl)-adenine + L-glutamate => 6-N-(4'-amino-L-glycero-beta-D-manno-heptosyl)-adenine + 2-oxoglutarate (EC 2.6.1.-)
   enzyme: 6-N-(4'-dehydro-L-glycero-beta-D-manno-heptosyl)-adenine 4'-aminotranferase, gene not recorded
5. 6-N-(4'-amino-L-glycero-beta-D-manno-heptosyl)-adenine => SEP-327 (EC 5.1.3.-)
   enzyme: 6-N-(4'-amino-L-glycero-beta-D-manno-heptosyl)-adenine 3',5'-epimerase, gene not recorded
6. SEP-327 + glycine => SEP-384 + H2O
   enzyme: septacidin glycyltransferase, gene not recorded
7. 14-methylpentadecanoate + SEP-384 => septacidin + H2O (EC 2.3.1.-)
   enzyme: septacidin synthase, gene not recorded

This is the pathway septacidin biosynthesis

Identifier: PWY-8366
Pathway class: Antibiotic Biosynthesis
Expected taxonomic range: Bacteria
